RHEA:75291: oxalate(out) + glyoxylate(in) = oxalate(in) + glyoxylate(out)

Left side:
- oxalate [oxalate(2−)] (outside): CHEBI:30623; formula C2O4, charge -2; SMILES O=C([O-])C(=O)[O-]
- glyoxylate (inside): CHEBI:36655; formula C2HO3, charge -1; SMILES O=CC(=O)[O-]
Right side:
- oxalate [oxalate(2−)] (inside): CHEBI:30623; formula C2O4, charge -2; SMILES O=C([O-])C(=O)[O-]
- glyoxylate (outside): CHEBI:36655; formula C2HO3, charge -1; SMILES O=CC(=O)[O-]
Reaction SMILES (left to right): O=C([O-])C(=O)[O-].[H]C(=O)C(=O)[O-]>>O=C([O-])C(=O)[O-].[H]C(=O)C(=O)[O-]
Status: approved, transport across a membrane, chemically balanced.

Literature: PMID:21093948
